MNXR115620: formimidoyltetrahydrofolate cyclodeaminase

Reaction: a 5,10-methenyltetrahydrofolate + NH4(+) = 5-formimidoyltetrahydrofolate
Not balanced or not checked.
Compounds:
- a 5,10-methenyltetrahydrofolate (MNXM1101127; metacycM:5-10-METHENYL-THF-GLU-N), C20H20N7O5*, charge 0, SMILES [*]C(=O)CC[C@H](NC(=O)C1=CC=C(N2C=[N+]3C4=C(N=C(N)NC4=O)NC[C@@H]3C2)C=C1)C(=O)[O-]
- NH4(+) (MNXM729302; chebi:28938), H4N, charge 1, SMILES [H][N+]([H])([H])[H]
- 5-formimidoyltetrahydrofolate (MNXM741400; metacycM:CPD-671), C20H22N8O5*, charge -1, SMILES [*]C(=O)CC[C@H](NC(=O)C1=CC=C(NC[C@H]2CNC3=C(C(=O)NC(N)=N3)N2C=N)C=C1)C(=O)[O-]
EC numbers: 4.3.1.4 (formimidoyltetrahydrofolate cyclodeaminase)

The same reaction in each source database:
- MetaCyc 4.3.1.4-RXN: 5-formimidoyltetrahydrofolate + 2 H+ <=> ammonium + a 5,10-methenyltetrahydrofolate
